# 7,8-dihydroneopterin 2'-epimerase
KEGG reaction R11073

Equation
7,8-Dihydroneopterin <=> 7,8-Dihydromonapterin

Compounds
- 7,8-Dihydroneopterin (C04874, C9H13N5O4)
- 7,8-Dihydromonapterin (C21008, C9H13N5O4)

Substrate-product pairs
- 7,8-Dihydroneopterin / 7,8-Dihydromonapterin (RC01479)

Pathways
- Folate biosynthesis (map00790)

Enzymes
- 7,8-dihydroneopterin epimerase (EC 5.1.99.8)

Orthologs
- 7,8-dihydroneopterin aldolase/epimerase/oxygenase (folB, K01633): Arabidopsis FOLB1, FOLB3, FOLB2; E. coli folB

Cross-references
- RHEA: 45331
